Negative regulation of nuclear factor (erythroid-derived 2)–like 2 (NRF2) under normal conditions and activation under pathological conditions
NRF2 Regulation Processes as a Source of Potential Drug Targets against Neurodegenerative Diseases. Ángel Cores, et al. Biomolecules. 2020 Jun;10(6):904. PMC7356958, F1

Negative regulation of nuclear factor (erythroid-derived 2)–like 2 (NRF2) under normal conditions and activation under pathological conditions. Under normal conditions, NRF2 is bound to Kelch-like ECH-associated protein 1 (KEAP1), maintaining it in the cytosol. KEAP1 acts as adaptor of the Cullin 3 (CuI3) ubiquitin ligase that ubiquitinates NRF2, leading to its degradation by proteasome 26S. Under pathological conditions, in the presence of reactive oxygen species (ROS) or covalent modifiers, the KEAP1 structure is modified, liberating NRF2 in the cytosol; thereafter, it translocates to the nucleus where it forms heterodimers with small masculoaponeurotic fibrosarcoma (sMaf) proteins to bind the antioxidant response element (ARE) sequences, promoting the expression of phase II genes. This mechanism is known as the “hinge and latch” NRF2 activation mechanism. Moreover, NRF2 is tightly regulated by additional mechanisms. It can be over-activated by the action of p62, since it can induce KEAP1 degradation by the autophagy lysosome pathway. In the opposite, under pathological conditions, in which the kinase glycogen synthase kinase-3β (GSK-3β) is over-active, it can directly phosphorylate NRF2, facilitating its interaction with the Cul1 ligase adaptor β-transducing repeat-containing protein (β-TrCp) to induce its degradation.
